A KEGG ortholog group

[Reactions catalysed]
- Octanoyl-[acp] + Glycine cleavage system H <=> [Glycine cleavage system H]-N6-octanoyl-L-lysine + Acyl-carrier protein (R12428)

[Pathways]
- Lipoic acid metabolism (map00785)
- Metabolic pathways (map01100)
- Biosynthesis of cofactors (map01240)

[Modules]
- Lipoic acid biosynthesis, animals and bacteria, octanoyl-ACP => dihydrolipoyl-H => dihydrolipoyl-E2 (M00883)

[Functional classification]
- Enzymes > 2. Transferases > 2.3  Acyltransferases > 2.3.1  Transferring groups other than aminoacyl groups > 2.3.1.181  this ortholog

Name of this ortholog: lipoyl(octanoyl) transferase
KEGG ortholog K23734
Symbol: lipM
EC: 2.3.1.181

[Genes in model organisms]
- Bacillus subtilis subsp. subtilis 168: yqhM

[Cross-references]
- COG: COG0095
- GO: 0033819

[References]
- Christensen QH and Cronan JE. Lipoic acid synthesis: a new family of octanoyltransferases generally annotated as lipoate protein ligases. Biochemistry 49:10024-36 (2010) doi:10.1021/bi101215f
- Christensen QH et al. A novel amidotransferase required for lipoic acid cofactor assembly in Bacillus subtilis. Mol Microbiol 80:350-63 (2011) doi:10.1111/j.1365-2958.2011.07598.x
